# cytokine il1 family
Organism: Homo sapiens
Source: ICELLNET, functional category of intercellular communication
Parent category: ligand

Members (11):
1. IL18, IL1A, IL1B, IL1F10, IL1RN, IL33, IL36A, IL36B, IL36G, IL36RN, IL37